OptFlux repository model iAbaylyiV4: superpathway of L-methionine biosynthesis (by sulfhydrylation)
Organism: Acinetobacter baylyi ADP1
1 reaction and 2 genes.
The model file names no subsystems; reactions are grouped by the subsystem or pathway that their identifiers have in BiGG, VMH, KEGG or MetaCyc, so a group may be only a fragment of its pathway.

reaction | equation | compartment | EC | gene rule | PMID
SULFITE-REDUCT-RXN: sulfite reductase (nadph) | so3-2 + 3 nadph <-> h2s + 3 nadp + 3 h2o | cytosol | - | ACIAD_RS13465 [ACIAD2982] and ACIAD_RS13460 [ACIAD2981] | -

Genes: ACIAD_RS13465, ACIAD_RS13460